Type: chemical
Organism: Homo sapiens

Targets:
1. [this chemical] is a component of BRCA1-C complex (complex). PMID 25400280

Regulator: zinc(2+)
Identifier: CHEBI:29105